Penimepicycline (INN)
KEGG drug D07233

[Properties]
- Formula: C29H38N4O9. C16H18N2O5S
- Exact mass: 936.3575
- Mol weight: 937.02
- Component: Pipacycline, Penicillin V

[Efficacy]
- Antibacterial, Protein biosynthesis inhibitor

[Interactions]
- Drug interaction

[Classification]
- Anatomical Therapeutic Chemical (ATC) classification > J ANTIINFECTIVES FOR SYSTEMIC USE > J01 ANTIBACTERIALS FOR SYSTEMIC USE > J01A TETRACYCLINES > J01AA Tetracyclines > J01AA10 Penimepicycline
- Antimicrobials > Antibacterials > Protein biosynthesis inhibitor > Tetracycline

[Comment]
- ATC code: J01AA10

[Cross-references]
- CAS: 4599-60-4
- PubChem: 51091571
- ChEBI: 75258
- LigandBox: D07233
- J-GLOBAL: J300.532A
